# The Transmembrane 127 (TMEM127) Family (TC 9.B.419)

Transporter Classification Database family. Class 9: Incompletely Characterized Transport Systems; subclass 9.B: Putative transport proteins.

9.B.147. The Transmembrane 127 (TMEM127) Family TMEM127 is encoded by a tumor suppressor gene associated with pheochromocytomas, paragangliomas, and renal carcinomas (Bausch et al. 2017; Flores et al. 2020). To better understand the structure of TMEM127, Flores et al. 2020 undertook cellular and molecular evaluation of patient-derived germline variants. They identified 3 subgroups of mutations and determined that 71% of the variants studied are likely pathogenic through loss of their membrane-binding ability, stability, and/or internalization capability. TMEM127 is a 4-TMS protein. A C-terminal variant with predominant plasma membrane localization revealed an atypical, extended acidic, dileucine-based motif required for TMEM127 internalization through clathrin-mediated endocytosis. Thus, several germline TMEM127 variants revealed potential structure-function features of TMEM127 (Flores et al. 2020).